LAPTM5 (lysosomal protein transmembrane 5)
Signalling relations curated in SPIKE. Organism: Homo sapiens.

Upstream: MYC inhibits (-) LAPTM5 by transcription regulation. MYC putative target genes [Zeller 2006, PMID 17093053]
Interacts with: WWP1 (IP) [PMID 15231748, 16713569]; HEY1 (Y2H) [PMID 15231748]; DCUN1D1 (Y2H) [PMID 15231748]; RNF168 (Y2H) [PMID 15231748]; UBA52 (Y2H) [PMID 15231748]; EPN1 (Y2H) [PMID 15231748]; EPS15 (Y2H) [PMID 15231748]; EPN3 (Y2H) [PMID 15231748]; NEDD4L (Y2H) [PMID 15231748]; NEDD4 (Y2H) [PMID 15231748]; SMURF2 (Y2H) [PMID 15231748]; TNFAIP3 (Y2H) [PMID 15231748]; HEYL (Y2H) [PMID 15231748]; ANKRD13A (Y2H) [PMID 15231748]; TOM1L2 (Y2H) [PMID 15231748]; USP13 (Y2H) [PMID 15231748]